Organism: Rubrobacter xylanophilus (strain DSM 9941 / JCM 11954 / NBRC 16129 / PRD-1)

Sub-pathway: L-tryptophan from chorismate
Step 2 of 5: Anthranilate phosphoribosyltransferase, gene trpD (Rxyl_2095), UniProt Q1AU89, EC 2.4.2.18
  N-(5-phospho-beta-D-ribosyl)anthranilate + diphosphate = 5-phospho-alpha-D-ribose 1-diphosphate + anthranilate [RHEA:11768]
  Cofactors: Mg(2+)
  Evidence for the pathway: by sequence model
Step 3 of 5: N-(5'-phosphoribosyl)anthranilate isomerase, gene trpF (Rxyl_2091), UniProt Q1AU93, EC 5.3.1.24
  N-(5-phospho-beta-D-ribosyl)anthranilate = 1-(2-carboxyphenylamino)-1-deoxy-D-ribulose 5-phosphate [RHEA:21540]
  Evidence for the pathway: by sequence model

Pathway: L-tryptophan biosynthesis (amino-acid biosynthesis) in Rubrobacter xylanophilus (strain DSM 9941 / JCM 11954 / NBRC 16129 / PRD-1).
